Prednisolone Metabolism Pathway (SMP0000632, PW000608)

Organism: Homo sapiens
Category: Metabolite Pathway / Drug Metabolism

Summary:
Prednisolone is a synthetic glucocorticoid that is used clinically for its anti-inflammatory properties. Prednisolone diffuses passively across the cell membrane, where it binds to glucocorticoid receptors in the cytoplasm. Upon binding, the glucocorticoid receptor (GR) dissociates from heat shock protein 90, and translocate into the nucleus. In the nucleus, GR dimers can bind to glucocorticoid response element (GRE) in the promoter region of anti-inflammatory genes, which activates their transcription. GRs also inhibit transcription of inflammatory mediators by binding to negative GRE (nGRE). GRs further interact with the transcription factors cAMP-responsive element binding protein and NF-kappa-B, and inihibit their activation of inflammatory gene transcription. GRs also recruit histone deacetylase 2 to inflammatory gene loci on DNA, which leads to DNA condensation and suppression of gene expression.

Steps:
1. Prednisolone + Glucocorticoid receptor (NR3C1) => Prednisolone + Glucocorticoid receptor (NR3C1) (the change is not specified); in Nucleus

Linked pathways:
Heat shock protein HSP 90-alpha dissociates from Glucocorticoid receptor via Heat shock protein HSP 90-alpha

Proteins:
Heat shock protein HSP 90-alpha (HSP90AA1, P07900); Glucocorticoid receptor (NR3C1, P04150)

Metabolites:
Prednisolone

References:
PMID 19482216, PMID 2199128, PMID 19571590, PMID 2780322, PMID 1368637, PMID 2527334